Organism: Homo sapiens
Source: UniProt tissue, tissue

Members (21):
AGRP, ATN1, ATXN2, CLDND1, CNTN6, COL20A1, DMTF1, ECEL1, GPR27, GRM3, HCN1, HCRT, KCNAB1, LY6H, MIR9-1HG, NGB, NPY2R, NRCAM, SLC17A6, TENM3, WNT2B

Category: Subthalamic nucleus